Reaction: H2O + alpha-N-Acetylneuraminyl-2,3-beta-D-galactosyl-1,4-N-acetyl-beta-D-glucosaminyl-1,3-beta-D-galactosyl-1,4-D-glucosylceramide <-> N-Acetylneuraminate + Gal-beta1->4GlcNAc-beta1->3Gal-beta1->4Glc-beta1->1'Cer (SABIO-RK)

Clostridium perfringens: exo-alpha-sialidase (EC 3.2.1.18).
  - H2O + alpha-N-Acetylneuraminyl-2,3-beta-D-galactosyl-1,4-N-acetyl-beta-D-glucosaminyl-1,3-beta-D-galactosyl-1,4-D-glucosylceramide => N-Acetylneuraminate + Gal-beta1->4GlcNAc-beta1->3Gal-beta1->4Glc-beta1->1'Cer; pH 5.5, 37 °C; concentration(unknown compound) 8.333e-08 katal l^-1, concentration(alpha-N-Acetylneuraminyl-2,3-beta-D-galactosyl-1,4-N-acetyl-beta-D-glucosaminyl-1,3-beta-D-galactosyl-1,4-D-glucosylceramide) 0 to 0.025 M, Km(alpha-N-Acetylneuraminyl-2,3-beta-D-galactosyl-1,4-N-acetyl-beta-D-glucosaminyl-1,3-beta-D-galactosyl-1,4-D-glucosylceramide) 0.0055 M